Organism: Bacillus subtilis 168
Source: SubtiWiki

Genes in order:
1. yhbB (BSU_08920): amidase
2. cspR (BSU_08930): tRNA (Um34/Cm34) 2'-O-methyltransferase

Sigma factor: sigE

Operon: yhbB to cspR operon
